Published model iAN840m: Pyruvate metabolism
Organism: an organism that the file does not name
7 reactions and 6 genes.
The model file names no subsystems; reactions are grouped by the subsystem or pathway that their identifiers have in BiGG, VMH, KEGG or MetaCyc, so a group may be only a fragment of its pathway.

1. acetaldehyde dehydrogenase (acetylating) (ACALDi)
   Acetaldehyde_C2H4O + CoA + NAD+ → Acetyl CoA + H_H + Nicotinamide adenine dinucleotide reduced  (cytosol)
   Genes: adhE

2. Acetaldehyde_dehydrogenase (ADHEr)
   Acetyl CoA + 2 H_H + 2 Nicotinamide adenine dinucleotide reduced ⇌ CoA + Ethanol_C2H6O + 2 NAD+  (cytosol)
   Genes: adhE

3. phosphotransacetylase (PTAr), EC 2.3.1.8
   Acetyl CoA + Phosphate_HO4P ⇌ Acetyl phosphate + CoA  (cytosol)
   Genes: pta

4. acetate_kinase (ACKr), EC 2.7.2.1, 2.7.2.15
   Acetate_C2H3O2 + ATP_C10H12N5O13P3 ⇌ Acetyl phosphate + ADP_C10H12N5O10P2  (cytosol)
   Genes: ackA

5. D lactate dehydrogenase (LDH_D), EC 1.1.1.28
   D Lactate + NAD+ ⇌ H_H + Nicotinamide adenine dinucleotide reduced + Pyruvate_C3H3O3  (cytosol)
   Genes: dld

6. pyruvate formate lyase (PFL), EC 2.3.1.54
   CoA + Pyruvate_C3H3O3 → Acetyl CoA + Formate_CH1O2  (cytosol)
   Genes: pflB

7. acetyl CoA synthetase (ACS), EC 6.2.1.1
   Acetate_C2H3O2 + ATP_C10H12N5O13P3 + CoA → Acetyl CoA + AMP_C10H12N5O7P + Diphosphate_HO7P2  (cytosol)
   Genes: acs

Genes: adhE, ackA, acs, dld, pflB, pta